Type: complex
Organism: Homo sapiens

Targets:
- [this complex] up-regulates Excitatory_synaptic_transmission (phenotype) (indirect). PMID 24564659
- [this complex] up-regulates the activity of CAMK2A by binding. PMID 11052931
- [this complex] up-regulates the activity of DLG4 by binding. PMID 11052931
- [this complex] up-regulates the quantity of CTTN by relocalization. PMID 14684878
- [this complex] up-regulates the quantity of calcium(2+) (small molecule) by relocalization. PMID 30037851

Regulator: NMDA receptor_2B
Identifier: SIGNOR-C348
Members: GRIN1, GRIN2B